# Zinc-alpha-2-glycoprotein (gene AZGP1, UniProt P25311, HMDBP02009, locus 7q22.1); also called Zn-alpha-2-GP, Zn-alpha-2-glycoprotein

Organism: Homo sapiens
Type: enzyme
Location: Secreted
General function: Involved in immune response
Specific function: Stimulates lipid degradation in adipocytes and causes the extensive fat losses associated with some advanced cancers. May bind polyunsaturated fatty acids
Domains: C1-set (PF07654), MHC_I (PF00129)

## Associated metabolites
D-Mannose

## Gene Ontology
Component: mhc protein complex; cell part; membrane; mhc class i protein complex; macromolecular complex; protein complex
Process: antigen processing and presentation; immune system process; immune response

## References
PMID 19159218, PMID 15489334, PMID 12690205, PMID 15340161, PMID 16335952, PMID 12853948, PMID 14760718, PMID 18780401, PMID 16740002, PMID 15084671, PMID 1915885, PMID 8241150, PMID 8307568, PMID 2049092, PMID 3422450, PMID 9114041, PMID 11425849, PMID 10206894, PMID 15477100, PMID 18930737